Left side:
- (1R,3R)-chrysanthemal [(R,R)-chrysanthemal]: CHEBI:143899; formula C10H16O, charge 0; SMILES CC(C)=C[C@@H]1[C@@H](C=O)C1(C)C
- NAD(+) [NAD(1−)]: CHEBI:57540; formula C21H26N7O14P2, charge -1; SMILES NC(=O)c1ccc[n+]([C@@H]2O[C@H](COP(=O)([O-])OP(=O)([O-])OC[C@H]3O[C@@H](n4cnc5c(N)ncnc54)[C@H](O)[C@@H]3O)[C@@H](O)[C@H]2O)c1
- H2O [water]: CHEBI:15377; formula H2O, charge 0; SMILES O
Right side:
- (1R,3R)-chrysanthemate [(R,R)-chrysanthemate]: CHEBI:143900; formula C10H15O2, charge -1; SMILES CC(C)=C[C@@H]1[C@@H](C(=O)[O-])C1(C)C
- NADH [NADH(2−)]: CHEBI:57945; formula C21H27N7O14P2, charge -2; SMILES NC(=O)C1=CN([C@@H]2O[C@H](COP(=O)([O-])OP(=O)([O-])OC[C@H]3O[C@@H](n4cnc5c(N)ncnc54)[C@H](O)[C@@H]3O)[C@@H](O)[C@H]2O)C=CC1
- 2 x H(+) [hydron]: CHEBI:15378; formula H, charge 1; SMILES [H+]
Reaction SMILES (left to right): CC(C)=C[C@@H]1[C@@H](C=O)C1(C)C.NC(=O)C1=CC=C[N+]([C@@H]2O[C@H](COP(=O)([O-])OP(=O)([O-])OC[C@H]3O[C@@H](N4C=NC5=C4N=CN=C5N)[C@H](O)[C@@H]3O)[C@@H](O)[C@H]2O)=C1.[H]O[H]>>CC(C)=C[C@@H]1[C@@H](C(=O)[O-])C1(C)C.NC(=O)C1=CN([C@@H]2O[C@H](COP(=O)([O-])OP(=O)([O-])OC[C@H]3O[C@@H](N4C=NC5=C4N=CN=C5N)[C@H](O)[C@@H]3O)[C@@H](O)[C@H]2O)C=CC1.[H+].[H+]
Status: approved, chemically balanced.

Enzymes curated in Swiss-Prot (1 proteins, 1 organisms):
- Tanacetum cinerariifolium (Dalmatian daisy) (Chrysanthemum cinerariifolium): ALDH1, Aldehyde dehydrogenase 1 (A0A2I7G3B0; physiological direction left-to-right; experimental; PMID:29122986)

Literature: PMID:29122986

These participants make up RHEA:60708: (1R,3R)-chrysanthemal + NAD(+) + H2O = (1R,3R)-chrysanthemate + NADH + 2 H(+)
Gene Ontology function: GO:0004029 aldehyde dehydrogenase (NAD+) activity
Specific form of: an aldehyde + NAD(+) + H2O = a carboxylate + NADH + 2 H(+) (RHEA:16185)
